tricarbonylchloro(glycinato)ruthenium(II)
Homo sapiens, Comparative Toxicogenomics Database, MeSH C476530

Tricarbonylchloro(glycinato)ruthenium(II) results in increased phosphorylation of protein:
- MAPK1, MAPK3, MAPK8, MAPK9, NFKBIA, RELA (PMID 35122928)
- AKT1 (PMID 24041027)

Tricarbonylchloro(glycinato)ruthenium(II) results in increased expression of mRNA:
- HMOX1, NRF1, PPARGC1A, TFAM (PMID 24041027)

Tricarbonylchloro(glycinato)ruthenium(II) results in increased expression of protein:
- COX4I1, NDUFB8, UQCRC1 (PMID 24041027)

Tricarbonylchloro(glycinato)ruthenium(II) affects the localization of protein:
- NFE2L2 (PMID 24041027)

Interactions in context:
- tricarbonylchloro(glycinato)ruthenium(II) inhibits the reaction [Paraquat results in increased expression of AGT protein] (PMID 33737140)
- tricarbonylchloro(glycinato)ruthenium(II) inhibits the reaction [Paraquat results in increased expression of CCN2 protein] (PMID 33737140)
- 2-(4-morpholinyl)-8-phenyl-4H-1-benzopyran-4-one inhibits the reaction [tricarbonylchloro(glycinato)ruthenium(II) results in increased expression of COX4I1 protein] (PMID 24041027)
- NFE2L2 mutant form inhibits the reaction [tricarbonylchloro(glycinato)ruthenium(II) results in increased expression of COX4I1 protein] (PMID 24041027)
- tricarbonylchloro(glycinato)ruthenium(II) results in increased expression of and results in increased secretion of IL6 protein (PMID 35122928)
- 2-(4-morpholinyl)-8-phenyl-4H-1-benzopyran-4-one inhibits the reaction [tricarbonylchloro(glycinato)ruthenium(II) results in increased expression of NDUFB8 protein] (PMID 24041027)
- NFE2L2 mutant form inhibits the reaction [tricarbonylchloro(glycinato)ruthenium(II) results in increased expression of NDUFB8 protein] (PMID 24041027)
- NFE2L2 mutant form inhibits the reaction [tricarbonylchloro(glycinato)ruthenium(II) results in increased expression of NRF1 mRNA] (PMID 24041027)
- NFE2L2 mutant form inhibits the reaction [tricarbonylchloro(glycinato)ruthenium(II) results in increased expression of PPARGC1A mRNA] (PMID 24041027)
- NFE2L2 mutant form inhibits the reaction [tricarbonylchloro(glycinato)ruthenium(II) results in increased expression of UQCRC1 protein] (PMID 24041027)
- 2-(4-morpholinyl)-8-phenyl-4H-1-benzopyran-4-one inhibits the reaction [tricarbonylchloro(glycinato)ruthenium(II) results in increased expression of NRF1 mRNA] (PMID 24041027)
- 2-(4-morpholinyl)-8-phenyl-4H-1-benzopyran-4-one inhibits the reaction [tricarbonylchloro(glycinato)ruthenium(II) results in increased expression of PPARGC1A mRNA] (PMID 24041027)
- 2-(4-morpholinyl)-8-phenyl-4H-1-benzopyran-4-one inhibits the reaction [tricarbonylchloro(glycinato)ruthenium(II) results in increased expression of TFAM mRNA] (PMID 24041027)
- 2-(4-morpholinyl)-8-phenyl-4H-1-benzopyran-4-one inhibits the reaction [tricarbonylchloro(glycinato)ruthenium(II) results in increased expression of UQCRC1 protein] (PMID 24041027)

Effects on cell and tissue processes:
- tricarbonylchloro(glycinato)ruthenium(II) inhibits the reaction [Paraquat results in decreased cellular metabolic process], in Lung, Fibroblasts, Cell Line (PMID 33737140)
- tricarbonylchloro(glycinato)ruthenium(II) results in increased cGMP biosynthetic process, in Kidney Tubules, Proximal, Epithelial Cells, Cell Line, Transformed (PMID 35122928)
- [tricarbonylchloro(glycinato)ruthenium(II) results in increased cGMP biosynthetic process] which results in increased chemical synthesis of and results in increased secretion of Cyclic GMP, in Kidney Tubules, Proximal, Epithelial Cells, Cell Line, Transformed (PMID 35122928)
- tricarbonylchloro(glycinato)ruthenium(II) results in increased positive regulation of NF-kappaB transcription factor activity, in Kidney Tubules, Proximal, Epithelial Cells, Cell Line, Transformed (PMID 35122928)
- tricarbonylchloro(glycinato)ruthenium(II) results in increased positive regulation of p38MAPK cascade, in Kidney Tubules, Proximal, Epithelial Cells, Cell Line, Transformed (PMID 35122928)
